Reactions of EC class 3.1.1 outside named pathways (BKMS-react) (part 1 of 2)

- 6-acetylglucose deacetylase (EC 3.1.1.33): 6-acetyl-D-glucose + H2O = D-glucose + acetate
   note: natural substrates
   ids: KEGG R00327; MetaCyc 6-ACETYLGLUCOSE-DEACETYLASE-RXN; BRENDA BR10655
- steroid-lactonase (EC 3.1.1.37): testololactone + H2O = testolate
   note: natural substrates
   ids: KEGG R03641; MetaCyc STEROID-LACTONASE-RXN; BRENDA BR10657
- triacetate-lactonase (EC 3.1.1.38): triacetate lactone + H2O = triacetate
   note: natural substrates
   ids: KEGG R03702; MetaCyc RXN-20777; BRENDA BR10658
- orsellinate-depside hydrolase (EC 3.1.1.40): orsellinate depside + H2O = 2 orsellinate
   note: natural substrates
   ids: KEGG R00054; MetaCyc ORSELLINATE-DEPSIDE-HYDROLASE-RXN; BRENDA BR10660
- alpha-amino-acid esterase (EC 3.1.1.43): an alpha-amino acid ester + H2O = an alpha-amino acid + an alcohol
   note: natural substrates, generic
   ids: KEGG R04191; MetaCyc ALPHA-AMINO-ACID-ESTERASE-RXN; BRENDA BR10662
- 4-methyloxaloacetate esterase (EC 3.1.1.44): oxaloacetate 4-methyl ester + H2O = oxaloacetate + methanol
   note: natural substrates
   ids: KEGG R01144; MetaCyc 4-METHYLOXALOACETATE-ESTERASE-RXN; BRENDA BR10663
- Deoxylimonate A-ring-lactonase (EC 3.1.1.46): deoxylimonate + H2O = deoxylimononic acid D-ring-lactone
   note: natural substrates
   ids: KEGG R03803; MetaCyc DEOXYLIMONATE-A-RING-LACTONASE-RXN; BRENDA BR10664
- fusarinine-C ornithinesterase (EC 3.1.1.48): N5-acyl-L-ornithine ester + H2O = N5-acyl-L-ornithine + an alcohol
   note: natural substrates, generic
   ids: KEGG R04070; MetaCyc FUSARININE-C-ORNITHINESTERASE-RXN; BRENDA BR10666
- phorbol-diester hydrolase (EC 3.1.1.51): phorbol 12,13-dibutanoate + H2O = phorbol 13-butanoate + butanoate
   note: natural substrates
   ids: KEGG R04119; MetaCyc PHORBOL-DIESTER-HYDROLASE-RXN; BRENDA BR10668
- tannase (EC 3.1.1.20): digallate + H2O = 2 gallate
   note: natural substrates
   ids: KEGG R00053; MetaCyc TANNASE-RXN; BRENDA BR11709
- 1,4-lactonase (EC 3.1.1.25); quorum-quenching N-acyl-homoserine lactonase (EC 3.1.1.81): a 1,4-lactone + H2O = a 4-hydroxyacid
   note: general reaction; natural substrates
   ids: KEGG R03708; MetaCyc 14-LACTONASE-RXN; BRENDA BR11712,BS381929
- galactolipase (EC 3.1.1.26): 1,2-diacyl-3-beta-D-galactosyl-sn-glycerol + 2 H2O = 3-beta-D-galactosyl-sn-glycerol + 2 carboxylates
   note: two-step reaction; natural substrates, generic
   ids: KEGG R03467; MetaCyc GALACTOLIPASE-RXN; BRENDA BR11713
- limonin-D-ring-lactonase (EC 3.1.1.36): limonoate D-ring-lactone + 2 H2O = limonoate
   note: natural substrates
   ids: KEGG R03624; MetaCyc LIMONIN-D-RING-LACTONASE-RXN; BRENDA BR11717
- lysophospholipase (EC 3.1.1.5): 2-lysophosphatidylcholine + H2O = glycerophosphocholine + a carboxylate
   note: natural substrates
   ids: KEGG R07291; MetaCyc LYSOPHOSPHOLIPASE-RXN; BRENDA BR11719
- sialate O-acetylesterase (EC 3.1.1.53); acetylesterase (EC 3.1.1.6): N-acetyl-O-acetylneuraminate + H2O = N-acetylneuraminate + acetate
   note: general reaction (see R08600 and R08601); Acts on free and glycosidically bound N-acetyl- or N-glycoloyl-neuraminic acid; acts mainly on the 4-O- and 9-O-acetyl groups. Also acts on some other O-acetyl esters, both cyclic and acyclic compounds, which are not sialic acids.; natural substrates
   ids: KEGG R01810,R08601; MetaCyc RXN-13182; BRENDA BR11721
- cholinesterase (EC 3.1.1.8): an acylcholine + H2O = choline + a carboxylate
   note: natural substrates, generic
   ids: KEGG R01029; MetaCyc CHOLINESTERASE-RXN; BRENDA BR11724
- sterol esterase (EC 3.1.1.13): steryl ester + H2O = sterol + fatty acid
   note: general reaction (see R01462); natural substrates
   ids: KEGG R02115; MetaCyc STEROL-ESTERASE-RXN; BRENDA BR15899
- cutinase (EC 3.1.1.74): cutin + H2O = 2 cutin monomers
   note: natural substrates
   ids: KEGG R05793; MetaCyc 3.1.1.74-RXN; BRENDA BR22647
- juvenile-hormone esterase (EC 3.1.1.59): juvenile hormone III + H2O = juvenile hormone III acid + methanol
   note: natural substrates
   ids: KEGG R08149; MetaCyc JUVENILE-HORMONE-ESTERASE-RXN; BRENDA BR2463
- acetylalkylglycerol acetylhydrolase (EC 3.1.1.71): 2-Acetyl-1-alkyl-sn-glycerol + H2O = 1-alkyl-sn-glycerol + acetate
   note: natural substrates, generic
   ids: KEGG R04043; MetaCyc 3.1.1.71-RXN; BRENDA BR2476
- acyloxyacyl hydrolase (EC 3.1.1.77): 3-(acyloxy)acyl group of bacterial toxin + H2O = 3-hydroxyacyl group of bacterial toxin + a fatty acid
   note: hydrolysis of the acyloxyacyl bonds that link the secondary acyl   chains   Ref:1. J Biol Chem 1990;265(27):16444-9; natural substrates, generic
   ids: KEGG R05792; MetaCyc 3.1.1.77-RXN; BRENDA BR26096
- bis(2-ethylhexyl)phthalate esterase (EC 3.1.1.60): bis(2-ethylhexyl)phthalate + H2O = 2-ethylhexyl phthalate + 2-ethylhexan-1-ol
   note: natural substrates
   ids: KEGG R04202; MetaCyc BIS2-ETHYLHEXYLPHTHALATE-ESTERASE-RXN; BRENDA BR47926
- 5-(3,4-diacetoxybut-1-ynyl)-2,2'-bithiophene deacetylase (EC 3.1.1.66): 5-(3,4-diacetoxybut-1-ynyl)-2,2'-bithiophene + H2O = 5-(3-hydroxy-4-acetoxybut-1-ynyl)-2,2'-bithiophene + acetate
   note: natural substrates
   ids: KEGG R04525; MetaCyc 3.1.1.66-RXN; BRENDA BR47928
- cetraxate benzylesterase (EC 3.1.1.70): cetraxate benzyl ester + H2O = cetraxate + benzyl alcohol
   note: natural substrates
   ids: KEGG R03612; MetaCyc CETRAXATE-BENZYLESTERASE-RXN; BRENDA BR47930
- acetoxybutynylbithiophene deacetylase (EC 3.1.1.54): 5-(4-acetoxybut-1-ynyl)-2,2'-bithiophene + H2O = 5-(4-hydroxybut-1-ynyl)-2,2'-bithiophene + acetate
   note: natural substrates
   ids: KEGG R04490; MetaCyc 3.1.1.54-RXN; BRENDA BR47961
- carboxylesterase (EC 3.1.1.1); acetylsalicylate deacetylase (EC 3.1.1.55); cholinesterase (EC 3.1.1.8): acetylsalicylate + H2O = salicylate + acetate
   note: natural substrates
   ids: KEGG R02942; MetaCyc ACETYLSALICYLATE-DEACETYLASE-RXN; BRENDA BR48136
- carboxylesterase (EC 3.1.1.1); cephalosporin-C deacetylase (EC 3.1.1.41); methylumbelliferyl-acetate deacetylase (EC 3.1.1.56); acetylxylan esterase (EC 3.1.1.72); feruloyl esterase (EC 3.1.1.73); hormone-sensitive lipase (EC 3.1.1.79): 4-methylumbelliferyl acetate + H2O = 4-methylumbelliferone + acetate
   note: natural substrates
   ids: KEGG R04141; MetaCyc 3.1.1.56-RXN; SABIO-RK 3862; BRENDA BR48137
- quorum-quenching N-acyl-homoserine lactonase (EC 3.1.1.81): an N-acyl-L-homoserine lactone + H2O = an N-acyl-L-homoserine
   note: natural substrates, generic
   ids: KEGG R08970; MetaCyc 3.1.1.81-RXN; BRENDA BR48783,BS380672
- pheophorbidase (EC 3.1.1.82): pheophorbide a + H2O = C-132-carboxypyropheophorbide a + methanol
   note: subsequently R08976; natural substrates
   ids: KEGG R08975; MetaCyc RXN-13938; BRENDA BR48855
- pheophorbidase (EC 3.1.1.82): C-132-carboxypyropheophorbide a = pyropheophorbide a + CO2
   note: spontaneous conversion   following after R08975; natural substrates
   ids: KEGG R08976; MetaCyc RXN-13939; BRENDA BR48856
- monoterpene epsilon-lactone hydrolase (EC 3.1.1.83): isoprop(en)ylmethyloxepan-2-one + H2O = 6-hydroxyisoprop(en)ylmethylhexanoate
   note: natural substrates
   ids: MetaCyc RXN-9443; BRENDA BR48910
- monoterpene epsilon-lactone hydrolase (EC 3.1.1.83): 7-isopropyl-4-methyloxepan-2-one + H2O = 6-hydroxy-3,7-dimethyloctanoate
   note: natural substrates
   ids: KEGG R08979; MetaCyc RXN-9984; BRENDA BR48912
- fumonisin B1 esterase (EC 3.1.1.87): fumonisin B1 + 2 H2O = aminopentol + 2 propane-1,2,3-tricarboxylate
   note: natural substrates
   ids: MetaCyc RXN-12265; BRENDA BR49485
- aclacinomycin methylesterase (EC 3.1.1.95): aclacinomycin T + H2O = 15-demethylaclacinomycin T + methanol
   note: natural substrates
   ids: MetaCyc RXN-14703; BRENDA BR50683
- carboxylesterase (EC 3.1.1.1); pyrethroid hydrolase (EC 3.1.1.88): trans-permethrin + H2O = (3-phenoxyphenyl)methanol + (1S,3R)-3-(2,2-dichloroethenyl)-2,2-dimethylcyclopropanecarboxylate
   note: natural substrates
   ids: MetaCyc RXN-12167; BRENDA BR51018
- juvenile-hormone esterase (EC 3.1.1.59): juvenile hormone I + H2O = juvenile hormone I acid + methanol
   note: natural substrates
   ids: MetaCyc RXN-16609; BRENDA BR51420
- 5-phospho-D-xylono-1,4-lactonase (EC 3.1.1.104): D-xylono-1,4-lactone 5-phosphate + H2O = 5-phospho-D-xylonate
   note: natural substrates
   ids: MetaCyc RXN-19752; BRENDA BR52543
- 5-phospho-D-xylono-1,4-lactonase (EC 3.1.1.104): L-arabino-1,4-lactone 5-phosphate + H2O = 5-phospho-L-arabinate
   note: natural substrates
   ids: MetaCyc RXN-19754; BRENDA BR52544
- apo-salmochelin esterase (EC 3.1.1.107): Enterochelin + H2O <=> N-(2,3-Dihydroxybenzoyl)-L-serine trimer
   note: natural substrates
   ids: MetaCyc RXN-14477; BRENDA BR52836
- apo-salmochelin esterase (EC 3.1.1.107): triglucosyl-enterobactin + H2O = triglucosyl-(2,3-dihydroxybenzoylserine)3
   note: natural substrates
   ids: MetaCyc RXN-20014; BRENDA BR52837
- apo-salmochelin esterase (EC 3.1.1.107); iron(III)-enterobactin esterase (EC 3.1.1.108): diglucosyl-enterobactin + H2O = diglucosyl-(2,3-dihydroxybenzoylserine)3
   note: natural substrates
   ids: MetaCyc RXN-20003; BRENDA BR52838,BS448936
- apo-salmochelin esterase (EC 3.1.1.107): monoglucosyl-enterobactin + H2O = monoglucosyl-(2,3-dihydroxybenzoylserine)3
   note: natural substrates
   ids: MetaCyc RXN-20007; BRENDA BR52839
- D-aminoacyl-tRNA deacylase (EC 3.1.1.96): glycyl-tRNAAla + H2O = glycine + tRNAAla
   note: natural substrates, nucleotide
   ids: MetaCyc RXN-19726; BRENDA BR52928
- isoamyl acetate esteras (EC 3.1.1.112); triacylglycerol lipase (EC 3.1.1.3); acetylesterase (EC 3.1.1.6): 3-methylbutyl acetate + H2O = 3-methylbutanol + acetate
   note: natural substrates
   ids: MetaCyc RXN-19385; SABIO-RK 13427; BRENDA BR52932
- carboxylesterase (EC 3.1.1.1); ethyl acetate hydrolase (EC 3.1.1.113); arylesterase (EC 3.1.1.2); 1,4-lactonase (EC 3.1.1.25); juvenile-hormone esterase (EC 3.1.1.59); acetylesterase (EC 3.1.1.6); feruloyl esterase (EC 3.1.1.73): ethyl acetate + H2O = acetate + ethanol
   note: general reaction; natural substrates
   ids: KEGG R00628; MetaCyc ACETYLESTERASE-RXN,RXN-17577; SABIO-RK 10565; BRENDA BR52933,BR6353
- phospholipid sn-1 acylhydrolase (EC 3.1.1.118): Phosphatidate + H2O <=> 2-Acyl-sn-glycerol 3-phosphate + Fatty acid
   note: natural substrates, generic
   ids: MetaCyc RXN-20541; BRENDA BR53296
- carboxylesterase (EC 3.1.1.1); poly(ethylene terephthalate) hydrolase (EC 3.1.1.101); iron(III)-enterobactin esterase (EC 3.1.1.108); ethyl acetate hydrolase (EC 3.1.1.113); sterol esterase (EC 3.1.1.13); chlorophyllase (EC 3.1.1.14); arylesterase (EC 3.1.1.2); hydroxybutyrate-dimer hydrolase (EC 3.1.1.22); acylglycerol lipase (EC 3.1.1.23); triacylglycerol lipase (EC 3.1.1.3); phospholipase A1 (EC 3.1.1.32); lipoprotein lipase (EC 3.1.1.34); cephalosporin-C deacetylase (EC 3.1.1.41); lysophospholipase (EC 3.1.1.5); acetylsalicylate deacetylase (EC 3.1.1.55); methylumbelliferyl-acetate deacetylase (EC 3.1.1.56); acetylesterase (EC 3.1.1.6); bis(2-ethylhexyl)phthalate esterase (EC 3.1.1.60); fatty-acyl-ethyl-ester synthase (EC 3.1.1.67); acetylcholinesterase (EC 3.1.1.7); acetylxylan esterase (EC 3.1.1.72); feruloyl esterase (EC 3.1.1.73); cutinase (EC 3.1.1.74); poly(3-hydroxybutyrate) depolymerase (EC 3.1.1.75); poly(3-hydroxyoctanoate) depolymerase (EC 3.1.1.76); hormone-sensitive lipase (EC 3.1.1.79); pyrethroid hydrolase (EC 3.1.1.88): 4-nitrophenyl butyrate + H2O = 4-nitrophenol + butyrate
   note: natural substrates
   ids: MetaCyc RXN-20738; SABIO-RK 9766; BRENDA BS115376
- carboxylesterase (EC 3.1.1.1): penicillin G + H2O = 6-aminopenicillanate + phenylacetic acid
   note: natural substrates
   ids: KEGG R04103; MetaCyc RXN-17099; SABIO-RK 3830; BRENDA BS116006
- acetylxylan esterase (EC 3.1.1.72); feruloyl esterase (EC 3.1.1.73): 4-nitrophenyl beta-D-glucoside + H2O = 4-nitrophenol + D-glucose
   note: natural substrates
   ids: MetaCyc RXN-14722; SABIO-RK 9844; BRENDA BS13708,BS140033
- feruloyl esterase (EC 3.1.1.73): 4-nitrophenyl beta-D-galactoside + H2O = 4-nitrophenol + D-galactose
   note: natural substrates
   ids: MetaCyc RXN-19765; SABIO-RK 7239; BRENDA BS13709,BS140030,BS374156
- feruloyl esterase (EC 3.1.1.73): p-nitrophenyl-alpha-L-arabinofuranoside + H2O = p-nitrophenol + alpha-L-arabinofuranose
   note: natural substrates
   ids: MetaCyc RXN-19769; SABIO-RK 8108; BRENDA BS139692,BS189690
- carboxylesterase (EC 3.1.1.1); sterol esterase (EC 3.1.1.13); chlorophyllase (EC 3.1.1.14); arylesterase (EC 3.1.1.2); acylglycerol lipase (EC 3.1.1.23); triacylglycerol lipase (EC 3.1.1.3); lysophospholipase (EC 3.1.1.5); acetylxylan esterase (EC 3.1.1.72); feruloyl esterase (EC 3.1.1.73); cutinase (EC 3.1.1.74); poly(3-hydroxybutyrate) depolymerase (EC 3.1.1.75); hormone-sensitive lipase (EC 3.1.1.79): p-nitrophenylhexadecanoate + H2O = p-nitrophenol + hexadecanoate
   note: natural substrates
   ids: MetaCyc RXN-20739; SABIO-RK 11165,11932; BRENDA BS139711,BS363827
- acylglycerol lipase (EC 3.1.1.23); fatty-acyl-ethyl-ester synthase (EC 3.1.1.67); feruloyl esterase (EC 3.1.1.73): oleate + ethanol = ethyl oleate + H2O
   note: natural substrates
   ids: MetaCyc RXN-13423; BRENDA BS360674
- fatty-acyl-ethyl-ester synthase (EC 3.1.1.67): cocaine + ethanol = cocaethylene + methanol
   note: The enzyme can not catalyze the direction esterification of |FRAME: CPD-14389| with ethanol, but form |FRAME: CPD-14390| by transesterification of |FRAME:CPD-9776| |CITS: [7980644]|.; natural substrates
   ids: MetaCyc RXN-13425; BRENDA BS360686
- carboxylesterase (EC 3.1.1.1); sterol esterase (EC 3.1.1.13); arylesterase (EC 3.1.1.2); triacylglycerol lipase (EC 3.1.1.3); phospholipase A1 (EC 3.1.1.32); lipoprotein lipase (EC 3.1.1.34); 1-alkyl-2-acetylglycerophosphocholine esterase (EC 3.1.1.47); cutinase (EC 3.1.1.74); hormone-sensitive lipase (EC 3.1.1.79): tributyrin + H2O = dibutyrin + butyrate
   note: natural substrates
   ids: MetaCyc RXN-12086; SABIO-RK 13499; BRENDA BS363949,BS430738
- acylglycerol lipase (EC 3.1.1.23): 2-arachidonoylglycerol + H2O = arachidonic acid + glycerol
   note: natural substrates
   ids: MetaCyc RXN-18935; SABIO-RK 14931; BRENDA BS364031
- phospholipase A1 (EC 3.1.1.32): 1-palmitoyl-2-linoleoyl-phosphatidyl choline + H2O = 2-linoleoyl-lysophosphatidyl choline + palmitic acid
   note: natural substrates
   ids: MetaCyc RXN-12430; BRENDA BS364122
- teichoic acid D-alanine hydrolase (EC 3.1.1.103): Nalpha,Nepsilon-diacetyl-Lys-D-Ala-D-Ala + H2O = Nalpha,Nepsilon-diacetyl-Lys-D-Ala + D-Ala
   note: natural substrates
   ids: MetaCyc RXN-19249; SABIO-RK 10339,9639; BRENDA BS365000
- 1,4-lactonase (EC 3.1.1.25); quorum-quenching N-acyl-homoserine lactonase (EC 3.1.1.81): N-3-oxododecanoyl-L-homoserine lactone + H2O = N-3-oxododecanoyl-L-homoserine
   note: Acyl-homoserine lactones (AHLs) are produced by a number of bacterial species and are used by them to regulate the expression of virulence genes in a process known as quorum-sensing. Each bacterial cell has a basal level of AHL and, once the population density reaches a critical level, it triggers AHL-signaling which, in turn, initiates the expression of particular virulence genes. Plants or animals capable of degrading AHLs would have a therapeutic advantage in avoiding bacterial infection as they could prevent AHL signaling and the expression of virulence genes in quorum-sensing bacteria.  N-(3-oxohexanoyl)-L-homoserine lactone, N-(3-oxododecanoyl)-L homoserine lactone, N-butanoyl-L-homoserine lactone and N-(3-oxooctanoyl)-L-homoserine lactone can act as substrates.; natural substrates
   ids: MetaCyc RXN-10049; BRENDA BS380669
- 1,4-lactonase (EC 3.1.1.25); quorum-quenching N-acyl-homoserine lactonase (EC 3.1.1.81): N-3-oxooctanoyl-L-homoserine lactone + H2O = N-3-oxooctanoyl-L-homoserine
   note: Acyl-homoserine lactones (AHLs) are produced by a number of bacterial species and are used by them to regulate the expression of virulence genes in a process known as quorum-sensing. Each bacterial cell has a basal level of AHL and, once the population density reaches a critical level, it triggers AHL-signaling which, in turn, initiates the expression of particular virulence genes. Plants or animals capable of degrading AHLs would have a therapeutic advantage in avoiding bacterial infection as they could prevent AHL signaling and the expression of virulence genes in quorum-sensing bacteria.  N-(3-oxohexanoyl)-L-homoserine lactone, N-(3-oxododecanoyl)-L homoserine lactone, N-butanoyl-L-homoserine lactone and N-(3-oxooctanoyl)-L-homoserine lactone can act as substrates.; natural substrates
   ids: MetaCyc RXN-10047; SABIO-RK 13604; BRENDA BS380670
- 1,4-lactonase (EC 3.1.1.25); quorum-quenching N-acyl-homoserine lactonase (EC 3.1.1.81): DL-3-oxo-hexanoyl-homoserine lactone + H2O = DL-3-oxo-hexanoyl-homoserine
   note: Acyl-homoserine lactones (AHLs) are produced by a number of bacterial species and are used by them to regulate the expression of virulence genes in a process known as quorum-sensing. Each bacterial cell has a basal level of AHL and, once the population density reaches a critical level, it triggers AHL-signaling which, in turn, initiates the expression of particular virulence genes. Plants or animals capable of degrading AHLs would have a therapeutic advantage in avoiding bacterial infection as they could prevent AHL signaling and the expression of virulence genes in quorum-sensing bacteria.  N-(3-oxohexanoyl)-L-homoserine lactone, N-(3-oxododecanoyl)-L homoserine lactone, N-butanoyl-L-homoserine lactone and N-(3-oxooctanoyl)-L-homoserine lactone can act as substrates.; natural substrates
   ids: MetaCyc RXN-10051; SABIO-RK 13603; BRENDA BS381815,BS382340
-  (EC 3.1.1); gluconolactonase (EC 3.1.1.17): L-galactono-1,5-lactone + H2O = L-galactonate
   note: natural substrates
   ids: MetaCyc RXN-17749; BRENDA BS382120
- quorum-quenching N-acyl-homoserine lactonase (EC 3.1.1.81): HAI-1 + H2O = H+ + N-(3-hydroxybutanoyl)-L-homoserine
   note: Acyl-homoserine lactones (AHLs) are produced by a number of bacterial species and are used by them to regulate the expression of virulence genes in a process known as quorum-sensing. Each bacterial cell has a basal level of AHL and, once the population density reaches a critical level, it triggers AHL-signaling which, in turn, initiates the expression of particular virulence genes. Plants or animals capable of degrading AHLs would have a therapeutic advantage in avoiding bacterial infection as they could prevent AHL signaling and the expression of virulence genes in quorum-sensing bacteria.  N-(3-oxohexanoyl)-L-homoserine lactone, N-(3-oxododecanoyl)-L homoserine lactone, N-butanoyl-L-homoserine lactone and N-(3-oxooctanoyl)-L-homoserine lactone can act as substrates.; natural substrates
   ids: MetaCyc RXN-10048; SABIO-RK 13608; BRENDA BS382336
- 1,4-lactonase (EC 3.1.1.25); quorum-quenching N-acyl-homoserine lactonase (EC 3.1.1.81): N-octanoyl-L-homoserine lactone + H2O = N-octanoyl-L-homoserine
   note: Acyl-homoserine lactones (AHLs) are produced by a number of bacterial species and are used by them to regulate the expression of virulence genes in a process known as quorum-sensing. Each bacterial cell has a basal level of AHL and, once the population density reaches a critical level, it triggers AHL-signaling which, in turn, initiates the expression of particular virulence genes. Plants or animals capable of degrading AHLs would have a therapeutic advantage in avoiding bacterial infection as they could prevent AHL signaling and the expression of virulence genes in quorum-sensing bacteria.  N-(3-oxohexanoyl)-L-homoserine lactone, N-(3-oxododecanoyl)-L homoserine lactone, N-butanoyl-L-homoserine lactone and N-(3-oxooctanoyl)-L-homoserine lactone can act as substrates.; natural substrates
   ids: MetaCyc RXN-10052; SABIO-RK 13609; BRENDA BS382380,BS421102,BS426750
- carboxylesterase (EC 3.1.1.1): 4-aminobenzoic acid ethyl ester + H2O = 4-aminobenzoic acid + ethanol
   note: natural substrates
   ids: MetaCyc RXN-22181; SABIO-RK 11864; BRENDA BS390780
- O-acetyl-ADP-ribose deacetylase (EC 3.1.1.106): 2'-O-acetyl-ADP-ribose + H2O = ADP-ribose + acetate
   note: natural substrates
   ids: MetaCyc RXN0-7013; BRENDA BS392907,BS446321
- 1,4-lactonase (EC 3.1.1.25); quorum-quenching N-acyl-homoserine lactonase (EC 3.1.1.81): N-butyryl-L-homoserine lactone + H2O = N-butyryl-L-homoserine
   note: Acyl-homoserine lactones (AHLs) are produced by a number of bacterial species and are used by them to regulate the expression of virulence genes in a process known as quorum-sensing. Each bacterial cell has a basal level of AHL and, once the population density reaches a critical level, it triggers AHL-signaling which, in turn, initiates the expression of particular virulence genes. Plants or animals capable of degrading AHLs would have a therapeutic advantage in avoiding bacterial infection as they could prevent AHL signaling and the expression of virulence genes in quorum-sensing bacteria.  N-(3-oxohexanoyl)-L-homoserine lactone, N-(3-oxododecanoyl)-L homoserine lactone, N-butanoyl-L-homoserine lactone and N-(3-oxooctanoyl)-L-homoserine lactone can act as substrates.; natural substrates
   ids: MetaCyc RXN-10050; SABIO-RK 13606; BRENDA BS382353,BS401458,BS426738
- quorum-quenching N-acyl-homoserine lactonase (EC 3.1.1.81): N-(3-oxohexanoyl)-DL-homoserine lactone + H2O = homoserine lactone + 3-oxohexanoate
   note: natural substrates
   ids: MetaCyc RXN-10044; BRENDA BS405909,BS420998
- sialate O-acetylesterase (EC 3.1.1.53): N-acetyl-4-O-acetylneuraminic acid + H2O = N-acetylneuraminate + acetate
   note: Acts on free and glycosidically bound N-acetyl- or N-glycoloyl-neuraminic acid; acts mainly on the 4-O- and 9-O-acetyl groups. Also acts on some other O-acetyl esters, both cyclic and acyclic compounds, which are not sialic acids.; natural substrates
   ids: KEGG R08600; MetaCyc RXN-13181; BRENDA BS405925
- quorum-quenching N-acyl-homoserine lactonase (EC 3.1.1.81): N-octanoyl-DL-homoserine lactone + H2O = homoserine lactone + octanoate
   note: natural substrates
   ids: MetaCyc RXN-10045; BRENDA BS406027,BS406028
- retinoid isomerohydrolase (EC 3.1.1.64): all-trans-retinyl palmitate + H2O = 11-cis-retinol + palmitate
   note: natural substrates
   ids: MetaCyc RXN-14038; SABIO-RK 13826; BRENDA BS416537
- quorum-quenching N-acyl-homoserine lactonase (EC 3.1.1.81): L-homocysteine-thiolactone + H2O = L-homocysteine
   note: natural substrates
   ids: MetaCyc RXN-21218; SABIO-RK 12769; BRENDA BS417985
- quorum-quenching N-acyl-homoserine lactonase (EC 3.1.1.81): N-(3-oxooctanoyl)-L-homoserine lactone + H2O = homoserine lactone + 3-oxooctanoate
   note: natural substrates
   ids: MetaCyc RXN-10046; BRENDA BS421000
- D-aminoacyl-tRNA deacylase (EC 3.1.1.96): D-tyrosyl-tRNATyr + H2O = D-tyrosine + tRNATyr
   note: natural substrates, nucleotide
   ids: MetaCyc RXN-19727; BRENDA BS424765
- D-aminoacyl-tRNA deacylase (EC 3.1.1.96): D-aspartyl-tRNAAsp + H2O = D-aspartate + tRNAAsp
   note: natural substrates, nucleotide
   ids: MetaCyc RXN-19728; BRENDA BS426182
- D-aminoacyl-tRNA deacylase (EC 3.1.1.96): D-tryptophanyl-tRNATrp + H2O = D-tryptophan + tRNATrp
   note: natural substrates, nucleotide
   ids: MetaCyc RXN-19729; BRENDA BS426256
- carboxylesterase (EC 3.1.1.1); isoamyl acetate esteras (EC 3.1.1.112); feruloyl esterase (EC 3.1.1.73): isobutyl acetate + H2O = isobutanol + acetate
   note: natural substrates
   ids: MetaCyc RXN-19386; SABIO-RK 13428; BRENDA BS428711
- retinoid isomerohydrolase (EC 3.1.1.64); all-trans-retinyl ester 13-cis isomerohydrolase (EC 3.1.1.90): an all-trans-retinyl ester + H2O = 13-cis-retinol + a fatty acid
   note: natural substrates
   ids: MetaCyc RXN-12576; BRENDA BS429183
-  (EC 3.1.1); carboxylesterase (EC 3.1.1.1): 2-phenethyl acetate + H2O = 2-phenylethanol + acetate
   note: natural substrates
   ids: MetaCyc RXN-13543; BRENDA BS429691
-  (EC 3.1.1); carboxylesterase (EC 3.1.1.1): cocaine + H2O = benzoylecgonine + methanol
   note: natural substrates
   ids: MetaCyc RXN-13424; BRENDA BS447324
- apo-salmochelin esterase (EC 3.1.1.107): iron(III)-enterobactin complex + H+ = iron(III)-enterobactin complex + H+
   note: natural substrates
   ids: MetaCyc RXN0-1682,RXN0-1721,RXN0-2181,RXN0-6938; BRENDA BS449916
- sn-1-specific diacylglycerol lipase (EC 3.1.1.116): 1-octadecanoyl-2-(5Z,8Z,11Z,14Z-eicosatetraenoyl)-sn-glycerol + H2O = 2-(5Z,8Z,11Z,14Z-eicosatetraenoyl)-glycerol + octadecanoate
   note: natural substrates
   ids: MetaCyc RXN-20537; BRENDA BS458411
- orsellinate-depside hydrolase (EC 3.1.1.40): gyrophorate + H2O = orsellinate + H+
   note: natural substrates
   ids: MetaCyc RXN-22769; BRENDA BS64472
- uronolactonase (EC 3.1.1.19): D-glucurono-6,2-lactone + H2O = D-glucuronate
   note: natural substrates
   ids: KEGG R01484; MetaCyc URONOLACTONASE-RXN; BRENDA BR10648
- actinomycin lactonase (EC 3.1.1.39): actinomycin + H2O = actinomycinic monolactone
   note: natural substrates
   ids: KEGG R03711; BRENDA BR10659
- phospholipase A1 (EC 3.1.1.32): phosphatidylcholine + H2O = 2-acylglycerophosphocholine + a carboxylate
   note: natural substrates
   ids: KEGG R01314; BRENDA BR11715
- wax-ester hydrolase (EC 3.1.1.50): a wax ester + H2O = a long-chain alcohol + a long-chain carboxylate
   note: natural substrates
   ids: KEGG R02042; BRENDA BR11720
- N-acetylgalactosaminoglycan deacetylase (EC 3.1.1.58): N-acetyl-D-galactosaminoglycan + H2O = D-galactosaminoglycan + acetate
   note: natural substrates
   ids: KEGG R04146; BRENDA BR48138
- protein-glutamate methylesterase (EC 3.1.1.61): protein L-glutamate O5-methyl ester + H2O = protein L-glutamate + methanol
   note: natural substrates
   ids: KEGG R02624; BRENDA BR48139
- triacylglycerol lipase (EC 3.1.1.3); wax-ester hydrolase (EC 3.1.1.50); fatty-acyl-ethyl-ester synthase (EC 3.1.1.67): a long-chain-fatty-acyl ethyl ester + H2O = a long-chain-fatty acid + ethanol
   note: natural substrates, generic
   ids: KEGG R02682; BRENDA BR48140
- aminoacyl-tRNA hydrolase (EC 3.1.1.29): N-substituted aminoacyl-tRNA + H2O = N-substituted amino acid + tRNA
   note: natural substrates
   ids: KEGG R04238; SABIO-RK 3948; BRENDA BR48297
- mycophenolic acid acyl-glucuronide esterase (EC 3.1.1.93): mycophenolic acid O-acyl-glucuronide + H2O = mycophenolate + D-glucuronate
   note: natural substrates, generic
   ids: MetaCyc RXN-13605; BRENDA BR50197
- [Wnt protein] O-palmitoleoyl-L-serine hydrolase (EC 3.1.1.98): [Wnt]-O-(9Z)-hexadec-9-enoyl-L-serine + H2O <=> [Wnt]-L-serine + (9Z)-Hexadecenoic acid
   note: natural substrates
   ids: BRENDA BR51421
- O-acetyl-ADP-ribose deacetylase (EC 3.1.1.106): 3''-O-acetyl-ADP-D-ribose + H2O = ADP-D-ribose + acetate
   note: natural substrates
   ids: MetaCyc RXN-19911; BRENDA BR52748
- phosphatidylserine sn-1 acylhydrolase (EC 3.1.1.111); lysophospholipase (EC 3.1.1.5): 1-acyl-sn-glycero-3-phosphoserine + H2O = fatty acid + glycerophosphoserine
   note: natural substrates
   ids: BRENDA BR52931,BS73296
- (4-O-methyl)-D-glucuronate---lignin esterase (EC 3.1.1.117): 4-O-Methyl-D-glucopyranuronate ester + H2O <=> 4-O-Methyl-D-glucuronic acid + Alcohol
   note: natural substrates
   ids: BRENDA BR53243
- phospholipid sn-1 acylhydrolase (EC 3.1.1.118): 1-Phosphatidyl-D-myo-inositol + H2O <=> 2-Acyl-sn-glycero-3-phospho-1D-myo-inositol + Fatty acid
   note: natural substrates
   ids: BRENDA BR53295
- poly(3-hydroxybutyrate) depolymerase (EC 3.1.1.75): poly[(R)-3-hydroxybutanoate]n + H2O = poly[(R)-3-hydroxybutanoate]n-x + poly[(R)-3-hydroxybutanoate]x
   note: natural substrates, polymer
   ids: KEGG R05797; BRENDA BS139714
- poly(3-hydroxyoctanoate) depolymerase (EC 3.1.1.76): Poly[(R)-3-hydroxyoctanoate]n + H2O <=> Poly[(R)-3-hydroxyoctanoate]n + Poly[(R)-3-hydroxyoctanoate]x
   note: natural substrates, polymer
   ids: KEGG R05796; BRENDA BS165186
- retinoid isomerohydrolase (EC 3.1.1.64): all-trans-retinol = 11-cis-retinol
   note: natural substrates
   ids: KEGG R02369; SABIO-RK 2316; BRENDA BS368630
-  (EC 3.1.1); 1,4-lactonase (EC 3.1.1.25); dihydrocoumarin hydrolase (EC 3.1.1.35); quorum-quenching N-acyl-homoserine lactonase (EC 3.1.1.81): delta-valerolactone + H2O = 5-hydroxypentanoic acid
   note: natural substrates
   ids: SABIO-RK 12227; BRENDA BS384581
- juvenile-hormone esterase (EC 3.1.1.59): methyl (2E,6E)-(10R,11S)-10,11-epoxy-3,7,11-trimethyltrideca-2,6-dienoate + H2O = (2E,6E)-(10R,11S)-10,11-epoxy-3,7,11-trimethyltrideca-2,6-dienoate + methanol
   note: juvenile hormone esterase; natural substrates
   ids: KEGG R04608; BRENDA BS390256
-  (EC 3.1.1); chlorogenate hydrolase (EC 3.1.1.42): caffeoylshikimate + H2O = caffeate + shikimate
   note: natural substrates
   ids: BRENDA BS447258
- acylcarnitine hydrolase (EC 3.1.1.28): acyl-L-carnitine + H2O = L-carnitine + a fatty acid
   note: natural substrates
   ids: KEGG R01924; BRENDA BS64352
- limonin-D-ring-lactonase (EC 3.1.1.36): Limonin + H2O <=> Limonoate A-ring-lactone
   note: natural substrates
   ids: KEGG R08462; BRENDA BS73257
- lysophospholipase (EC 3.1.1.5): sn-Glycero-3-phosphocholine + Carboxylate <=> 2-Acyl-sn-glycero-3-phosphocholine + H2O
   note: natural substrates
   ids: KEGG R02744; MetaCyc RXN-16225
-  (EC 3.1.1);  (EC 3.1.1.M24): Lipid IVB + H2O <=> Deacyl-lipid IVB + (R)-3-Hydroxymyristic acid
   note: natural substrates, generic
   ids: MetaCyc RXN1R65-47
- acetylesterase (EC 3.1.1.6); acetylxylan esterase (EC 3.1.1.72): acetylxylan + 3 H2O = 3 acetic acid + xylan
   note: natural substrates
   ids: SABIO-RK 14215; BRENDA BR2477
- carboxylesterase (EC 3.1.1.1); arylesterase (EC 3.1.1.2); juvenile-hormone esterase (EC 3.1.1.59): ethyl propionate + H2O = ethanol + propionate
   note: natural substrates
   ids: SABIO-RK 10555; BRENDA BS115438
- chlorogenate hydrolase (EC 3.1.1.42); feruloyl esterase (EC 3.1.1.73): methyl caffeate + H2O = caffeic acid + methanol
   note: natural substrates
   ids: SABIO-RK 7118; BRENDA BS139695
- triacylglycerol lipase (EC 3.1.1.3): phenetidine + acetate = phenacetin + H2O
   note: natural substrates
   ids: SABIO-RK 13451; BRENDA BS140495
- carboxylesterase (EC 3.1.1.1); phospholipid sn-1 acylhydrolase (EC 3.1.1.118); sterol esterase (EC 3.1.1.13); triacylglycerol lipase (EC 3.1.1.3); phospholipase A1 (EC 3.1.1.32); lipoprotein lipase (EC 3.1.1.34); hormone-sensitive lipase (EC 3.1.1.79): triolein + H2O = diolein + oleate
   note: natural substrates
   ids: SABIO-RK 10309; BRENDA BS363933
- acetylcholinesterase (EC 3.1.1.7); cholinesterase (EC 3.1.1.8): H2O + Propionylthiocholine <=> Propanoate + Thiocholine
   note: natural substrates
   ids: SABIO-RK 8103; BRENDA BS364359
- carboxylesterase (EC 3.1.1.1); alpha-amino-acid esterase (EC 3.1.1.43): valacyclovir + H2O = L-valine + acyclovir
   note: natural substrates
   ids: SABIO-RK 8017; BRENDA BS399119
- alpha-amino-acid esterase (EC 3.1.1.43): valganciclovir + H2O = L-valine + ganciclovir
   note: natural substrates
   ids: SABIO-RK 8018; BRENDA BS399120
- lysophospholipase (EC 3.1.1.5): Phosphatidylcholine + 2 H2O <=> sn-Glycero-3-phosphocholine + 2 Fatty acid
   note: two-step reaction (see R01315+R02746 or R01316+R02747); natural substrates
   ids: KEGG R01309
- juvenile-hormone esterase (EC 3.1.1.59): (10S)-Juvenile hormone III diol + H2O <=> (10S)-Juvenile hormone III acid diol + Methanol
   note: juvenile hormone III diol acylhydrolase; natural substrates
   ids: KEGG R08150
-  (EC 3.1.1): Protein C-terminal S-farnesyl-L-cysteine + Methanol <=> Protein C-terminal S-farnesyl-L-cysteine methyl ester + H2O
   note: natural substrates, protein
   ids: 
- 3-O-acetylpapaveroxine carboxylesterase (EC 3.1.1.105): 3-O-Acetylpapaveroxine + H2O <=> Papaveroxine + Acetate
   note: natural substrates
   ids: 
- 3-O-acetylpapaveroxine carboxylesterase (EC 3.1.1.105): 4'-O-Desmethyl-3-O-acetylpapaveroxine + H2O <=> 4'-O-Desmethylpapaveroxine + Acetate
   note: natural substrates
   ids: 
- teichoic acid D-alanine hydrolase (EC 3.1.1.103): Wall teichoic acid + n H2O <=> Wall teichoic acid + n D-Alanine
   note: natural substrates
   ids: 
-  (EC 3.1.1): KDO2-lipid A + H2O <=> 3'-O-Deacylated KDO2-lipid A + (R)-3-(Tetradecanoyloxy)tetradecanoic acid
   note: natural substrates, generic
   ids: 
-  (EC 3.1.1): 2,3,2'3'-Tetrakis(3-hydroxytetradecanoyl)-D-glucosaminyl-1,6-beta-D-glucosamine 1,4'-bisphosphate + H2O <=> Deacyl-lipid IVA + (R)-3-Hydroxymyristic acid
   note: natural substrates, generic
   ids: 
-  (EC 3.1.1): 4'-Dephosphorylated 1-PEtN-KDO-lipid A + H2O <=> H. pylori KDO-lipid A + (R)-3-(Tetradecanoyloxy)hexadecanoic acid
   note: natural substrates, protein
   ids: 
- N-acetylgalactosaminoglycan deacetylase (EC 3.1.1.58): Tn antigen + H2O = [protein] alpha-D-galactosamine + acetate
   note: natural substrates, protein
   ids: MetaCyc 3.1.1.58-RXN
- acetylxylan esterase (EC 3.1.1.72): acetylxylan + H2O = (1rarr4)-beta-D-xylan + acetate
   note: natural substrates, polymer
   ids: MetaCyc 3.1.1.72-RXN
- poly(3-hydroxybutyrate) depolymerase (EC 3.1.1.75): poly-[(R)-3-hydroxybutanoate] + H2O = poly-[(R)-3-hydroxybutanoate] + (R)-3-hydroxybutanoate
   note: natural substrates, generic, polymer
   ids: MetaCyc 3.1.1.75-RXN
- poly(3-hydroxyoctanoate) depolymerase (EC 3.1.1.76): poly-3-hydroxyoctanoate + H2O = poly-3-hydroxyoctanoate + poly-3-hydroxyoctanoate
   note: natural substrates, generic, polymer
   ids: MetaCyc 3.1.1.76-RXN
- actinomycin lactonase (EC 3.1.1.39): actinomycin D + H2O = actinomyc-D monolactone + H+
   note: natural substrates
   ids: MetaCyc ACTINOMYCIN-LACTONASE-RXN